# lipM->mntR operon

Organism: Bacillus subtilis 168
Source: SubtiWiki

Genes in order:
1. lipM (BSU_24530): octanoyltransferase
2. mntR (BSU_24520): transcriptional regulator (DtxR family)
